MNXR176725: RXN-1726.c

Reaction: 1-linoleoyl-2-(3E)-hexadecenoyl-phosphatidylglycerol (MNXM7979) = 1-oleoyl-2-(3E)-hexadecenoyl-phosphatidylglycerol (MNXM9561)
Not balanced or not checked.
EC numbers: 1.14.99.-

The same reaction in each source database:
- ModelSEED rxn23724 (RXN-1726.c): 1-(9Z-octadecenoyl)-2-(3E-hexadecenoyl)-sn-glycero-3-phospho-(1'-sn-glycerol) = 2 H+ + 1-(9Z,12Z-octadecadienoyl)-2-(3E-hexadecenoyl)-sn-glycero-3-phospho-(1'-sn-glycerol)
- ModelSEED rxn23725 (RXN-1726.d): 1-(9Z-octadecenoyl)-2-(3E-hexadecenoyl)-sn-glycero-3-phospho-(1'-sn-glycerol) = 2 H+ + 1-(9Z,12Z-octadecadienoyl)-2-(3E-hexadecenoyl)-sn-glycero-3-phospho-(1'-sn-glycerol)
